A drug

## Properties
  Formula: C15H15N3O2
  Exact mass: 269.1164
  Mol weight: 269.30

## Efficacy
  Antineoplastic, Histone deacetylase inhibitor

## Targets
  HDAC1

## Pathways of the targets
  Cell cycle (hsa04110)

Name of this drug: Tacedinaline (USAN/INN)
KEGG drug D05988

## Classification
  Target-based classification of drugs > Enzymes > Hydrolases (EC3) > Histone deacetylase > HDAC1

## Comment
  Combination therapy for selected tumors including non-smoll cell lung, pancreatic, breast, and colorectal cancers

## Cross-references
  CAS: 112522-64-2
  PubChem: 47207646
  LigandBox: D05988
